2.B.133. The cRGD-R9-PEG-PEI-Cholesterol Nano-Congugate Delivery System (rrPPC-NCDS) Family (TC 2.B.133)
============================================================

Transporter Classification Database family. Class 2: Electrochemical Potential-driven Transporters; subclass 2.B: Nonribosomally synthesized porters.

The cRGD-R9-PEG-PEI-Cholesterol Nano-Congugate Delivery System (rrPPC-NCDS) Family Treatment of colon cancer has been achieved using degradable rrPPC nano-conjugates. This delivery system has delivered STAT3 siRNA to colon cancer cells (Zhang et al. 2020). Drugs that work on cancer cells based on the mechanism of RNA interference provide a cancer gene therapy approach. Although significant progress has been made in small interfering RNA (siRNA) design and manufacturing, an ideal delivery system remains a limitation for the development of siRNA-based drugs. The synthesized rrPPC was dispersed as nanoparticles in water with an average size of 195 nm and 41.9 mV in potential. rrPPC nanoparticles could efficiently deliver siRNA into C26 clone cancer cells and trigger caveolae-mediated pathway during transmembrane transport. By loading the signal transducer and activator of transcription 3 (STAT3) targeting siRNA, rrPPC/STAT3 siRNA (rrPPC/siSTAT3) complex demonstrated strong anti-cancer effects in multiple colon cancer models following local delivery. In addition, intravenous (IV) injection of rrPPC/siSTAT3 complex efficiently suppressed lung metastasis tumor progression with ideal in vivo safety. Thus, rrPPC nanoparticles constitute a candidate vector for siRNA-based colon cancer gene therapy (Zhang et al. 2020).